alpha-D-Gal-(1->6)-alpha-D-Gal-(1->4)-[beta-D-Glc-(1->3)]-alpha-D-GalNAc-(1->3)-alpha-D-GalNAc-diphospho-ditrans,octacis-undecaprenol (cpd46125) in ModelSEED biochemistry

formula C89H146N2O32P2, charge -2, mass 1818.074; SMILES CC(=O)N[C@H]1[C@@H](O[C@H]2[C@@H](O)[C@@H](CO)O[C@H](OP(=O)([O-])OP(=O)([O-])OC/C=C(/C)CC/C=C(/C)CC/C=C(/C)CC/C=C(/C)CC/C=C(/C)CC/C=C(/C)CC/C=C(/C)CC/C=C(/C)CC/C=C(\C)CC/C=C(\C)CCC=C(C)C)[C@@H]2NC(C)=O)O[C@H](CO)[C@H](O[C@H]2O[C@H](CO[C@H]3O[C@H](CO)[C@H](O)[C@H](O)[C@H]3O)[C@H](O)[C@H](O)[C@H]2O)[C@@H]1O[C@@H]1O[C@H](CO)[C@@H](O)[C@H](O)[C@H]1O; InChIKey LXGKCFFCRGEDOO-ZWSUVSAGSA-L

Synonyms: alpha-D-galactopyranosyl-(1->6)-alpha-D-galactopyranosyl-(1->4)-[beta-D-glucopyranosyl-(1->3)]-N-acetyl-alpha-D-galactosaminyl-(1->3)-N-acetyl-alpha-D-galactosaminyl-diphospho-ditrans,octacis-undecaprenol

MetaCyc CPD-23940

Formed in:
- UDP-glucose + alpha-D-Gal-(1->6)-alpha-D-Gal-(1->4)-alpha-D-GalNAc-(1->3)-alpha-D-GalNAc-diphospho-ditrans,octacis-undecaprenol <=> UDP + H+ + alpha-D-Gal-(1->6)-alpha-D-Gal-(1->4)-[beta-D-Glc-(1->3)]-alpha-D-GalNAc-(1->3)-alpha-D-GalNAc-diphospho-ditrans,octacis-undecaprenol (rxn59912)
Consumed in:
- Acetyl-CoA + alpha-D-Gal-(1->6)-alpha-D-Gal-(1->4)-[beta-D-Glc-(1->3)]-alpha-D-GalNAc-(1->3)-alpha-D-GalNAc-diphospho-ditrans,octacis-undecaprenol <=> CoA + alpha-D-Gal-(1->6)-alpha-D-Gal-(1->4)-[beta-D-Glc-(1->3)]-alpha-D-GalNAc-(1->3)-6-O-acetyl-alpha-D-GalNAc-diphospho-ditrans,octacis-undecaprenol (rxn60684)